Regulated entity: CDKN2B
Type: protein
Organism: Homo sapiens
Identifier: P42772
Protein name: Cyclin-dependent kinase 4 inhibitor B

Curated causal relations that act on it:
CDKL1 (Cyclin-dependent kinase-like 1) up-regulates the activity of CDKN2B by phosphorylation.
  Evidence (PMID 28352193; Homo sapiens, colorectal cancer cell line): We demonstrated that depletion of CDKL1 notably upregulated the protein expression of P15. P15 is shown to be a target of CDKL1 in CRC, either direct or indirect.

ASXL1 (Polycomb group protein ASXL1) increases the expression of CDKN2B by transcriptional regulation.
  Evidence (PMID 26470845; Mus musculus): Tumor suppressor ASXL1 is essential for the activation of INK4B expression in response to oncogene activity and anti-proliferative signals

BAP1 (Ubiquitin carboxyl-terminal hydrolase BAP1) increases the expression of CDKN2B by transcriptional regulation.
  Evidence (PMID 26470845; Mus musculus): Since we found that ASXL1 and BAP1 both are enriched at the INK4B locus, our results suggest that activation of the INK4B locus requires ASXL1/BAP1-mediated deubiquitinylation of H2AK119ub1.

FOXO (protein family: FOXO6, FOXO3, FOXO4, FOXO1) increases the expression of CDKN2B by transcriptional regulation (indirect).
  Evidence (PMID 17873901; Homo sapiens): Foxo1a strongly activated p15ink4b transcription and p19ink4d transcription, while foxo3a showed higher p19ink4d transcription activity than p15ink4b transcription activity

FOXO1 (Forkhead box protein O1) increases the expression of CDKN2B by transcriptional regulation (indirect).
  Evidence (PMID 17873901; Homo sapiens): Foxo1a strongly activated p15ink4b transcription and p19ink4d transcription, while foxo3a showed higher p19ink4d transcription activity than p15ink4b transcription activity

SMAD2/SMAD4 (complex: SMAD4, SMAD2) increases the expression of CDKN2B by transcriptional regulation (indirect).
  Evidence (PMID 11013220; Homo sapiens): Our data demonstrate the physical interactions and functional cooperativity of Sp1 with a complex of Smad2, Smad3 and Smad4 in the induction of the p15Ink4B gene. These findings explain the tumor suppressor roles of Smad2 and Smad4 in growth arrest signaling by TGF-β.

SMAD3 (SMAD family member 3) increases the expression of CDKN2B by transcriptional regulation (indirect).
  Evidence (PMID 23032366; Homo sapiens, T-lymphocyte): PD-1 inhibits T cell proliferation by upregulating p27 and p15 and suppressing Cdc25A.

SMAD3/SMAD4 (complex: SMAD3, SMAD4) increases the expression of CDKN2B by transcriptional regulation (indirect).
  Evidence (PMID 11013220; Homo sapiens): Our data demonstrate the physical interactions and functional cooperativity of Sp1 with a complex of Smad2, Smad3 and Smad4 in the induction of the p15Ink4B gene. These findings explain the tumor suppressor roles of Smad2 and Smad4 in growth arrest signaling by TGF-β.

SP1 (Transcription factor Sp1) increases the expression of CDKN2B by transcriptional regulation (indirect).
  Evidence (PMID 11013220; Homo sapiens): In this system, the basal transcription level from the p15Ink4B promoter was increased with increasing levels of Sp1, and Sp1 was required for transcriptional induction by Smads. Finally, inactivation of the Sp1 binding sites in the p15Ink4B promoter decreased the basal transcription level and TGF-β responsiveness.

SWI/SNF complex (complex: ARID1A, ACTL6A, SMARCA4, SMARCB1, ARID2, ARID1B, SMARCC2, SMARCC1, SMARCE1, SMARCD1) increases the expression of CDKN2B by transcriptional regulation (indirect).
  Evidence (PMID 18332116; Homo sapiens): HSNF5 reexpression in MRT cells caused SWI/SNF recruitment and activation of p15INK4b and p16INK4a, but not of p14ARF.Reexpression of hSNF5 in MRT cells overcomes epigenetic silencing and mediates transcriptional activation of p15INK4b and p16INK4a

TGFB1 (Transforming growth factor beta-1 proprotein) increases the expression of CDKN2B by transcriptional regulation (indirect).
  Evidence (PMID 7592908; Homo sapiens): The steadystate level of p15ink4b mrna was induced 30-fold upon tgf-beta treatment, implicating p15ink4b as a primary effector of the tgf-beta-mediated cell cycle arrest

DNMT3A (DNA (cytosine-5)-methyltransferase 3A) represses the expression of CDKN2B by transcriptional regulation (indirect).
  Evidence (PMID 26350239; Homo sapiens): Quantitative real-time PCR (qPCR) was used to investigate the effect of DNMT3A on p18INK4C expression, along with the other INK4 members, including p15INK4B, p16INK4A and p19INK4D. The results showed that the depletion of DNMT3A increased the transcriptional levels of the four members of the INK4 family

FUBP1 (Far upstream element-binding protein 1) represses the expression of CDKN2B by transcriptional regulation (indirect).
  Evidence (PMID 19637194; Homo sapiens): The cell cycle inhibitor p15 was also up-regulated upon FBP1 knockdown. Our analysis of HCC cells after FBP1 knockdown suggests that p15 mRNA levels may also (directly or indirectly) depend on FBP1 activity.

MYC (Myc proto-oncogene protein) represses the expression of CDKN2B by transcriptional regulation (indirect).
  Evidence (PMID 12835716; Homo sapiens, leukemia cell): Miz1 is a zinc finger transcription factor with an n-terminal poz domain. Complexes with myc, bcl-6 or gfi-1 repress expression of genes like cdkn2b (p15(ink4)) or cdkn1a (p21(cip1)).

ZNF304 (Zinc finger protein 304) represses the expression of CDKN2B by transcriptional regulation.
  Evidence (PMID 24623306; Homo sapiens, DLD-1 cell): Finally, we show that ZNF304 also directs transcriptional silencing of INK4-ARF in human embryonic stem cells.